PSMA5: innate immunity interactions
Curated in InnateDB. Organism: Homo sapiens.

IL7R interacts with PSMA5 (physical association). anti bait coimmunoprecipitation, CD4-positive helper T cell, PMID 20167604
RELB interacts with PSMA5 (physical association; PSMA5 dna). chromatin immunoprecipitation assay, fibroblast, dermis, PMID 25255445